Pathway: CTP biosynthesis via de novo pathway
Organism: Bartonella tribocorum (strain DSM 28219 / CCUG 45778 / CIP 105476 / IBS 506)

Class: Pyrimidine metabolism

Sub-pathway: CTP from UDP
Step 2 of 2: CTP synthase, gene pyrG (BT_0854), UniProt A9IS43, EC 6.3.4.2
  UTP + L-glutamine + ATP + H2O = CTP + L-glutamate + ADP + phosphate + 2 H(+) [RHEA:26426]
  L-glutamine + H2O = L-glutamate + NH4(+) [RHEA:15889]
  UTP + NH4(+) + ATP = CTP + ADP + phosphate + 2 H(+) [RHEA:16597]
  Regulation: Allosterically activated by GTP, when glutamine is the substrate; GTP has no effect on the reaction when ammonia is the substrate. The allosteric effector GTP functions by stabilizing the protein conformation that binds the tetrahedral intermediate(s) formed during glutamine hydrolysis. Inhibited by the product CTP, via allosteric rather than competitive inhibition.
  Function: Catalyzes the ATP-dependent amination of UTP to CTP with either L-glutamine or ammonia as the source of nitrogen. Regulates intracellular CTP levels through interactions with the four ribonucleotide triphosphates.
  Evidence for the pathway: by sequence model
